FTH1P2 (Homo sapiens): relations recorded in Comparative Toxicogenomics Database

FTH1P2 is affected by Arsenic [PMID 32525701]; chloropicrin [PMID 26352163]; methylparaben [PMID 31745603]; sodium arsenite [PMID 34032870]; sulforaphane [PMID 26833863]; temozolomide [PMID 31758290]; zoledronic acid [PMID 24714768].